Organism: Homo sapiens

Steps in order:

Step 1. Binding
Inputs: TLR4:CD14:MD-2 complex [plasma membrane] + LPS:LBP [extracellular]
Outputs: LPS:TLR4:CD14:MD-2 complex [plasma membrane]
Where:
  TLR4:CD14:MD-2 complex = complex of MD-2, TLR4, CD14
  MD-2: any of LY96
  TLR4: any of TLR4
  CD14: any of CD14
  LPS:LBP = complex of LBP, LPS
  LBP: any of LBP
  LPS = lipopolysaccharide
  LPS:TLR4:CD14:MD-2 complex = complex of LPS:LBP, TLR4:CD14:MD-2 complex
Evidence (PubMed): 14609719, 12360211
Followed by: step 4, step 2

Step 2. Binding
Inputs: TLR4 [plasma membrane (integral to plasma membrane)] + MyD88 [cytosol]
Outputs: TLR4:MyD88 [plasma membrane]
Where:
  MyD88: any of MYD88
  TLR4:MyD88 = complex of MyD88 dimer, TLR4
  MyD88 dimer = complex of MyD88, MyD88
Evidence (PubMed): 12217523, 12893815, 12360211, 12620219
Followed by: step 3

Step 3. Binding
Inputs: IRAK-4 [cytosol] + TLR4:MyD88 [plasma membrane]
Outputs: TLR4:MyD88:IRAK-4 [plasma membrane]
Where:
  IRAK-4: any of IRAK4
  TLR4:MyD88:IRAK-4 = complex of MyD88 dimer, TLR4, IRAK-4
Evidence (PubMed): 12217523, 12893815, 12620219
Followed by: step 5

Step 4. Binding
Inputs: TLR4 [plasma membrane (integral to plasma membrane)] + Tollip:IRAK-1 [cytosol]
Outputs: TLR4:Tollip:IRAK-1 [plasma membrane]
Where:
  Tollip:IRAK-1 = complex of IRAK-1, Tollip
  IRAK-1: any of IRAK1
  Tollip: any of TOLLIP
  TLR4:Tollip:IRAK-1 = complex of TLR4, IRAK-1, Tollip
Evidence (PubMed): 12217523, 12893815, 12620219
Followed by: step 5

Step 5. Binding
Inputs: TLR4:Tollip:IRAK-1 + TLR4:MyD88:IRAK-4
Outputs: TLR4:MyD88:IRAK-4:IRAK-1:Tollip
Takes place in: plasma membrane
Where:
  TLR4:MyD88:IRAK-4:IRAK-1:Tollip = complex of Tollip, IRAK-1, MyD88 dimer, IRAK-4, TLR4
Evidence (PubMed): 12217523, 12893815, 12620219
Followed by: step 6

Step 6. Phosphorylation reaction
Inputs: IRAK-1
Outputs: IRAK-1_p {phosphorylated}
Takes place in: extrinsic component of cytoplasmic side of plasma membrane
Catalyst: IRAK-4
Where:
  IRAK-1_p: any of IRAK1
Evidence (PubMed): 12217523, 12893815, 12620219
Followed by: step 7

Step 7. Binding
Inputs: TRAF6 [cytosol] + TLR4:MyD88:IRAK-4:IRAK-1_p:Tollip [plasma membrane] + IL-1:IL-1R (IL-1RI:IL-1RAcP):MyD88:IRAK-4:IRAK-1_p:Tollip {form 1} [plasma membrane] + TRAF6 [cytosol]
Outputs: IL-1:IL-1R (IL-1RI:IL-1RAcP):MyD88:IRAK-4:IRAK-1_p:Tollip:TRAF6 [plasma membrane] + TLR4:MyD88:IRAK-4:IRAK-1_p:Tollip:TRAF6 [plasma membrane]
Where:
  TRAF6: any of TRAF6
  TLR4:MyD88:IRAK-4:IRAK-1_p:Tollip = complex of TLR4, IRAK-1_p {phosphorylated}, MyD88 dimer, IRAK-4, Tollip
  IL-1:IL-1R (IL-1RI:IL-1RAcP):MyD88:IRAK-4:IRAK-1_p:Tollip {form 1} = complex of IRAK-4, IL-1:IL-1R, IRAK-1_p {phosphorylated}, Tollip, MyD88 dimer
  IL-1:IL-1R = complex of IL-1R (IL-1RI:IL-1RAcP), IL-1
  IL-1R (IL-1RI:IL-1RAcP) = complex of IL-1R AcP, IL-1RI
  IL-1R AcP: any of IL1RAP
  IL-1RI: any of IL1R1
  IL-1: any of IL1A, IL1B
  IL-1:IL-1R (IL-1RI:IL-1RAcP):MyD88:IRAK-4:IRAK-1_p:Tollip:TRAF6 = complex of MyD88 dimer, TRAF6, Tollip, IRAK-1_p {phosphorylated}, IRAK-4, IL-1:IL-1R
  TLR4:MyD88:IRAK-4:IRAK-1_p:Tollip:TRAF6 = complex of TRAF6, MyD88 dimer, TLR4, Tollip, IRAK-1_p {phosphorylated}, IRAK-4
Evidence (PubMed): 12242293, 14665666, 12620219, 12893815
Followed by: step 8

Step 8. Dissociation
Inputs: TLR4:MyD88:IRAK-4:IRAK-1_p:Tollip:TRAF6 [plasma membrane]
Outputs: TRAF6:IRAK-1_p {form 1} [extrinsic component of cytoplasmic side of plasma membrane] + TLR4:MyD88:IRAK-4:Tollip [plasma membrane]
Where:
  TRAF6:IRAK-1_p {form 1} = complex of IRAK-1_p {phosphorylated}, TRAF6
  TLR4:MyD88:IRAK-4:Tollip = complex of TLR4, IRAK-4, Tollip, MyD88 dimer
Evidence (PubMed): 12893815, 14665666, 12242293, 12620219
Followed by: step 9

Step 9. Binding
Inputs: TAK1:TAB1:TAB2 complex [extrinsic component of cytoplasmic side of plasma membrane] + TRAF6:IRAK-1_p {form 1} [extrinsic component of cytoplasmic side of plasma membrane] + ECSIT [cytosol]
Outputs: TRAF6:IRAK-1:ECSIT complex [plasma membrane (extrinsic to internal side of plasma membrane)] + TRAF6:IRAK-1_p:TAK1:TAB1:TAB2 complex {form 1} [extrinsic component of cytoplasmic side of plasma membrane]
Where:
  TAK1:TAB1:TAB2 complex = complex of TAB2, TAK1, TAB1
  TAB2: any of TAB2
  TAK1: family of Homo sapiens MAP3K7; Caenorhabditis elegans mom-4
  TAB1: any of TAB1
  ECSIT: any of ECSIT
  TRAF6:IRAK-1:ECSIT complex = complex of TRAF6:IRAK-1_p {form 1}, ECSIT
  TRAF6:IRAK-1_p:TAK1:TAB1:TAB2 complex {form 1} = complex of IRAK-1_p {phosphorylated}, TAK1, TAB1, TAB2, TRAF6
Evidence (PubMed): 14665666, 12242293, 12620219, 10465784, 12893815
Followed by: step 10

Step 10. Phosphorylation reaction
Inputs: TAB2 + TAK1
Outputs: TAK1_p {phosphorylated} + TAB2_p {phosphorylated}
Takes place in: extrinsic component of cytoplasmic side of plasma membrane
Where:
  TAK1_p: family of Homo sapiens MAP3K7; Caenorhabditis elegans mom-4
  TAB2_p: any of TAB2
Evidence (PubMed): 12242293, 12893815, 12620219
Followed by: step 11

Step 11. Dissociation
Inputs: TRAF6:IRAK-1_p:TAK1:TAB1:TAB2 complex {form 2}
Outputs: TRAF6:TAK1:TAB1:TAB2 complex + IRAK-1_p {phosphorylated}
Takes place in: extrinsic component of cytoplasmic side of plasma membrane
Where:
  TRAF6:IRAK-1_p:TAK1:TAB1:TAB2 complex {form 2} = complex of TAB1, TAK1_p {phosphorylated}, TAB2_p {phosphorylated}, TRAF6, IRAK-1_p {phosphorylated}
  TRAF6:TAK1:TAB1:TAB2 complex = complex of TAK1_p {phosphorylated}, TAB2_p {phosphorylated}, TRAF6, TAB1
Evidence (PubMed): 12893815, 12242293, 12620219
Followed by: step 16, step 12

Step 12. Translocation
Inputs: TRAF6:TAK1:TAB1:TAB2 complex [extrinsic component of cytoplasmic side of plasma membrane]
Outputs: TRAF6:TAK1:TAB1:TAB2 complex [cytosol]
Evidence (PubMed): 12242293, 12893815, 12620219
Followed by: step 13

Step 13. Binding
Inputs: E2 Ubiquitin ligase (Ubc13:Uev1A) + TRAF6:TAK1:TAB1:TAB2 complex
Outputs: TRAF6:TAK1:TAB1:TAB2 :E2 Ubiquitin ligase (Ubc13:Uev1A) {form 1}
Takes place in: cytosol
Where:
  E2 Ubiquitin ligase (Ubc13:Uev1A) = complex of Ubc13, Uev1A
  Ubc13: any of UBE2N
  Uev1A: any of UBE2V1
  TRAF6:TAK1:TAB1:TAB2 :E2 Ubiquitin ligase (Ubc13:Uev1A) {form 1} = complex of TRAF6:E2 Ubiquitin ligase (Ubc13:Uev1A) {form 2}, TAK1_p {phosphorylated}, TAB1, TRAF6:E2 Ubiquitin ligase (Ubc13:Uev1A) {form 2}, TAB2_p {phosphorylated}
  TRAF6:E2 Ubiquitin ligase (Ubc13:Uev1A) {form 2} = complex of TRAF6, Ubc13, Uev1A
Evidence (PubMed): 12217523, 12620219, 12893815
Followed by: step 14

Step 14. Ubiquitination reaction
Inputs: TRAF6
Outputs: TRAF6_Ub {ubiquitinated}
Takes place in: cytosol
Catalyst: TRAF6:E2 Ubiquitin ligase (Ubc13:Uev1A) {form 2}
Where:
  TRAF6_Ub: any of TRAF6
Evidence (PubMed): 11460167, 12217523, 12893815, 12620219
Followed by: step 15

Step 15. Molecular interaction
Inputs: TAK1_p {phosphorylated} + TAK1_p {phosphorylated}
Outputs: TAK1_p_act {phosphorylated} + TAK1_p_act {phosphorylated}
Takes place in: cytosol
Regulated by: TRAF6_Ub {ubiquitinated}
Where:
  TAK1_p_act: family of Homo sapiens MAP3K7; Caenorhabditis elegans mom-4
Evidence (PubMed): 12217523, 11460167, 12620219, 12893815

Step 16. Ubiquitination reaction
Inputs: IRAK-1_p {phosphorylated}
Outputs: IRAK-1_p_ub {ubiquitinated, phosphorylated}
Takes place in: extrinsic component of cytoplasmic side of plasma membrane
Where:
  IRAK-1_p_ub: any of IRAK1
Evidence (PubMed): 10373513, 12893815, 12620219
Followed by: step 17

Step 17. Proteasome degradation
Inputs: IRAK-1_p_ub {ubiquitinated, phosphorylated}
Takes place in: extrinsic component of cytoplasmic side of plasma membrane
Catalyst: 26S proteasome
Evidence (PubMed): 12893815, 9261174, 12620219

Participating genes (sub-pathways included) (35): BTRC, CD14, CHUK, CUL1, ECSIT, IGS_0000010, IGS_0000011, IGS_0000037, IKBKB, IKBKG, IL1A, IL1B, IL1R1, IL1RAP, IMR_0100839, IRAK1, IRAK4, JUN, LBP, LY96, MAP3K7, MYD88, NFKB1, NFKBIA, NFKBIB, NFKBIE, RELA, SKP1, TAB1, TAB2, TLR4, TOLLIP, TRAF6, UBE2N, UBE2V1
Caenorhabditis elegans genes: mom-4
Drosophila melanogaster genes: Cul1, Roc1a, SkpA, slmb

Pathway: Toll-like receptor signaling pathway (through LPS, TLR4, MyD88, IRAK, TAK1 and IKK-NF-kappaB cascade)(Canonical) ( Toll-like receptor signaling pathway (trough NF-kappaB) )
INOH (Pathway Commons 12) MI0036824

Contains the pathways:
- NF-kB signaling ( IL-1 signaling pathway (through NF-kappaB) )
- regulation of target gene expression by NF-kB ( IL-1 signaling pathway (through NF-kappaB) )

Evidence (PubMed): 12217523, 12893815, 14665666, 12464174, 12620219, 12360211